# LipoxinA4 (made or released through ALOX12)
Organism: Homo sapiens

Receptors in cell-cell communication lists:
- CYSLTR1 (Cysteinyl leukotriene receptor 1): listed by CellPhoneDB v5; Signaling by Lipoxin/Leukotriene; ligand-receptor
- FPR2 (N-formyl peptide receptor 2): listed by CellPhoneDB v5; Signaling by Lipoxin/Leukotriene; ligand-receptor